A glycan

[Properties]
- Mass: 1623.5 (Asn)
- Composition: (Gal)2 (GlcNAc)4 (Man)3 (Asn)1

Name of this glycan: (Gal)2 (GlcNAc)4 (Man)3 (Asn)1
KEGG glycan G00199

[Cross-references]
- CCSD
- :
- 1608
- 1609
- 1610
- 2846
- 2848
- 4374
- 4376
- 4377
- 4378
- 4628
- 5082
- 5083
- 5412
- 6557
- 6766
- 7427
- 7448
- 7705
- 7706
- 7708
- 7709
- 7710
- 7711
- 7712
- 7713
- 7714
- 7715
- 7716
- 7717
- 7985
- 12767
- 12786
- 13312
- 16631
- 20303
- 20883
- 25057
- 25744
- 29219
- 30805
- 33537
- 34452
- 34638
- 35753
- 35855
- 37745
- 38434
- 40669
- 42693
- 43551
- 43552
- 45811
- 46815
- GlyTouCan:
- G36191CD
- JCGGDB:
- JCGG-STR008820
